Organism: Escherichia coli O7:K1 (strain IAI39 / ExPEC)

Member: Phosphatidylglycerol--prolipoprotein diacylglyceryl transferase, gene lgt (ECIAI39_3247), UniProt B7NVX3, EC 2.5.1.145
  L-cysteinyl-[prolipoprotein] + a 1,2-diacyl-sn-glycero-3-phospho-(1'-sn-glycerol) = an S-1,2-diacyl-sn-glyceryl-L-cysteinyl-[prolipoprotein] + sn-glycerol 1-phosphate + H(+) [RHEA:56712]
  Location: Cell inner membrane; Multi-pass membrane protein
  Evidence for the pathway: by sequence model

Pathway: lipoprotein biosynthesis (diacylglyceryl transfer) (protein modification) in Escherichia coli O7:K1 (strain IAI39 / ExPEC).
